Serum
Type: stimulus
Organism: Homo sapiens
Identifier: SIGNOR-ST3

Targets:
- Serum (stimulus) down-regulates PRKAA2 (indirect). PMID 19584320